ManR regulon
Thermotoga naphthophila RKU-10, RegPrecise 3

Biological process: Mannan and beta-mannosides utilization
Effector: Mannose
Regulator family: ROK
Regulator locus tag: Tnap_1568
Regulog: ManR - Thermotogales
Regulator type: Transcription factor
Regulation mode: repressor
Size: 4 genes in 1 operons
Method: comparative genomics reconstruction; positions are relative to the first gene's start codon

Regulated operons:
Operon manB-manD-manC-manR
  Site: AAATAAGTAAAGTTTACTAATTA at -38 (score 7.5)
  manB (Tnap_1565): Endo-1,4-beta-mannosidase
  manD (Tnap_1566): Mannoside ABC transport system, sugar-binding protein
  manC (Tnap_1567): Predicted mannobiose phosphorylase
  manR (Tnap_1568): Mannose-responsive regulator of mannose and mannoside utilization, ROK family
